Control of cardiomyocyte differentiation timing by intercellular signaling pathways
Control of cardiomyocyte differentiation timing by intercellular signaling pathways. Megan Rowton, et al. Semin Cell Dev Biol. ;118:94-106. PMC8968240, F3

Evolving signaling and transcriptional networks during cardiac differentiation and regeneration. A differentiation trajectory, focused on the transitions occurring between the cardiac progenitor and mature cardiomyocyte stages, is shown from left to right. Cardiac progenitors, immature cardiomyocytes and mature cardiomyocytes all express cardiogenic transcription factors (TFs) that promote cardiac differentiation transitions and maintain the expression of cardiac differentiation products. Signaling pathway-dependent TFs are also active in the nucleus of differentiating progenitors and can facilitate, or counteract, the activity of the cardiogenic TFs. Examples of signal-dependent transcriptional regulation active during cardiomyocyte differentiation are shown. Early cardiac progenitors experience high levels of Wnt and Hippo signaling, and their TFs β-catenin and YAP facilitate the activation of pro-proliferation genes, a hallmark of the progenitor state. As cardiac progenitors begin to differentiate, β-catenin is inhibited by BMP signaling SMAD TFs and YAP is phosphorylated and shuttled out of the nucleus, resulting in the de-activation of proliferation genes and the preponderance of pro-differentiation gene expression. Re-activation of the Hippo pathway in terminally differentiated cardiomyocytes can increase their proliferation rate, thereby promoting cardiac regeneration after injury. BMP, Bone Morphogenetic Protein; YAP, Yes Associated Protein; TEAD, TEA Domain.
